INHA: pathway-derived functional interactions
Reactome functional interaction network. Organism: Homo sapiens.

- INHA inhibits (-) [inhibition] ACVR1B, ACVR1C, ACVR2B, BMP2, BMPR1A, BMPR1B, BMPR2, CGA, FSHB.
- INHA inhibits (-) and is acted on by [activation, inhibition, same complex] INHBB.
- INHA is acted on by [activation, same complex, same reaction] INHBA.
- INHA is acted on by [activation, same complex] INHBC, INHBE.
- INHA is acted on by [expression control] FOXA1, FOXA2.
- INHA is functionally linked, without direction, to [same complex, same reaction, shared input] ACVR2A.
- INHA is functionally linked, without direction, to [same complex, shared input] TGFBR3.